MNXR200453: reaction in the MetaNetX namespace

Reaction: CMP (MNXM1103302) + disialyllacto-N-tetraose (MNXM1560093) + H(+) (MNXM1) = CMP-N-acetyl-beta-neuraminate (MNXM1103953) + LS-tetrasaccharide a (MNXM1560091)
Mass and charge balanced.
EC numbers: 2.4.1

The same reaction in each source database:
- MetaCyc RXN-23989: CMP-N-acetyl-beta-neuraminate + LS-tetrasaccharide a => disialyllacto-N-tetraose + CMP + H+
